EHEC/EPEC pathogenicity signature, T3SS and effectors
KEGG module M00542
Class: Signature modules > Gene set > Pathogenicity

Required orthologs, block by block
1) complex of type III secretion protein F (yscF, sctF, K03221) + type III secretion protein C (yscC, sctC, K03219) + type III secretion protein J (yscJ, sctJ, K03222) + type III secretion protein R (yscR, sctR, K03226) + type III secretion protein S (yscS, sctS, K03227) + type III secretion protein T (yscT, sctT, K03228) + type III secretion protein U (yscU, sctU, K03229) + type III secretion protein V (yscV, sctV, K03230) + ATP synthase in type III secretion protein N (yscN, sctN, K03224) + type III secretion protein Q (yscQ, sctQ, K03225)
2) translocated intimin receptor (tir, K12784)
3) LEE-encoded effector Map (map, K12787)
4) LEE-encoded effector EspG (espG, virA, K12785)
5) LEE-encoded effector EspF (espF, K12786)
6) LEE-encoded effector EspH (espH, K12788)
7) non-LEE-encoded effector NleA (nleA, K16041)
8) non-LEE-encoded effector NleH (nleH, K16042)

Logical definition
K03221+K03219+K03222+K03226+K03227+K03228+K03229+K03230+K03224+K03225 K12784 K12787 K12785 K12786 K12788 K16041 K16042

Pathways
- Pathogenic Escherichia coli infection (map05130)
